MNXR118285: ([Pyruvate, water dikinase] phosphate) phosphotransferase

Reaction: [a pyruvate, water dikinase]-phosphate + phosphate = a pyruvate,water dikinase + diphosphate
Not balanced or not checked.
EC numbers: 2.7.4.28 (([Pyruvate, water dikinase] phosphate) phosphotransferase)

The same reaction in each source database:
- MetaCyc RXN-13759: [a pyruvate, water dikinase]-phosphate + phosphate + H+ = a pyruvate,water dikinase + diphosphate
